A pathway in Drosophila melanogaster.

Steps of the pathway (the order is not curated; it follows the arrows of the diagram):
1. Fungal and Bacterial Virulence Factors leads to psh
2. psh leads to SPE
3. SPE leads to spz
4. spz binds Tl
5. Lysine type PPG leads to PGRP-SD:GNBP1:PGRP-SA complex
6. PGRP-SD:GNBP1:PGRP-SA complex leads to SPE
7. Fungal B-1-3-glucans leads to GNBP3
8. GNBP3 leads to SPE
9. Plasmatocyte leads to upd3
10. upd3 binds Domeless
11. Dap Type PPG leads to PGRP-LC
12. PGRP-LC leads to Dredd:imd:Fadd complex
13. Dredd:imd:Fadd complex leads to imd:Diap2 complex
14. imd:Diap2 complex leads to Tak1:Tab2 complex
15. Tak1:Tab2 complex leads to [JNK Signaling]
16. Tak1:Tab2 complex leads to ird5 (IKKbeta) {P}:key {P} complex
17. Stat (Stat92E) leads to 2xStat (Stat92E) complex
18. 2xStat (Stat92E) complex leads to 2xStat (Stat92E) complex
19. 2xStat (Stat92E) complex -> Thiolester Proteins [nucleus] (transcription/translation)
20. cact {P} leads to degradation
21. cact:Dif:Dorsal (dl) complex leads to Dif:Dorsal (dl) complex + cact {P} (promoted by Tl:Myd88:pll:tub complex)
22. Dorsal (dl) leads to Dif:Dorsal (dl) complex
23. Dif:Dorsal (dl) complex -> Drosomycin (Drs) [nucleus] (transcription/translation)
24. Rel leads to Rel {P} (catalysed by ird5 (IKKbeta) {P}:key {P} complex)
25. Rel {P} leads to Rel [nucleus]
26. Rel [nucleus] -> Diptericin (DptA) [nucleus] (transcription/translation)

Gene products (30): PGRP-LC, upd3, DptA, PGRP-SD, Rel, Dredd, imd, spz, psh, GNBP3, Tl, GNBP1, Myd88, Tak1, hop, pll, PGRP-SA, IKKbeta, Diap2, Fadd, tub, Tab2, SPE, dome, key, Stat92E, Dif, dl, cact, Drs

Pathway name: Humoral immune response to fungal and bacterial pathogens
Organism: Drosophila melanogaster. WikiPathways WP3660.
Classified as: immune response pathway

Pathways regulating Drosophila's humoral response to bacterial and fungal pathogens. Pathogens such as fungal B-1-3-glucans and virulence factors illicit signalling pathways through receptors on body fat cells of Drosophila Melanogaster (Protein Toll, PGRP-LC, and Domeless). The activation of receptors initiates pathways that increase transcription of antimicrobial agents and thioester proteins. This pathway is based on figure 1 from Igboin et al.

Linked pathways: JNK Signaling
Diagram labels: Hemolymph; Proteolytic cascade; Fat Body Cell; Antimicrobial proteins; Nucleus
Notes on components:
- Dorsal (dl): Dorsal Not Specified
References:
- Igboin CO et al. (2012) The Drosophila melanogaster host model. J Oral Microbiol. PMID 22368770